sphinga-4E,14Z-dienine + hexadecanoyl-CoA = N-hexadecanoyl-sphinga-4E,14Z-dienine + CoA + H(+)
Rhea reaction RHEA:63888

Left side:
- sphinga-4E,14Z-dienine [sphinga-4E,14Z-dienine(1+)]: CHEBI:83568; formula C18H36NO2, charge 1; SMILES CCC/C=C\CCCCCCCC/C=C/[C@@H](O)[C@@H]([NH3+])CO
- hexadecanoyl-CoA [palmitoyl-CoA(4−)]: CHEBI:57379; formula C37H62N7O17P3S, charge -4; SMILES CCCCCCCCCCCCCCCC(=O)SCCNC(=O)CCNC(=O)[C@H](O)C(C)(C)COP(=O)([O-])OP(=O)([O-])OC[C@H]1O[C@@H](n2cnc3c(N)ncnc32)[C@H](O)[C@@H]1OP(=O)([O-])[O-]
Right side:
- N-hexadecanoyl-sphinga-4E,14Z-dienine: CHEBI:149633; formula C34H65NO3, charge 0; SMILES CCC/C=C\CCCCCCCC/C=C/[C@@H](O)[C@H](CO)NC(=O)CCCCCCCCCCCCCCC
- CoA [coenzyme A(4−)]: CHEBI:57287; formula C21H32N7O16P3S, charge -4; SMILES CC(C)(COP(=O)([O-])OP(=O)([O-])OC[C@H]1O[C@@H](n2cnc3c(N)ncnc32)[C@H](O)[C@@H]1OP(=O)([O-])[O-])[C@@H](O)C(=O)NCCC(=O)NCCS
- H(+) [hydron]: CHEBI:15378; formula H, charge 1; SMILES [H+]
Reaction SMILES (left to right): CCC/C=C\CCCCCCCC/C=C/[C@@H](O)[C@@H]([NH3+])CO.CCCCCCCCCCCCCCCC(=O)SCCNC(=O)CCNC(=O)[C@H](O)C(C)(C)COP(=O)([O-])OP(=O)([O-])OC[C@H]1O[C@@H](N2C=NC3=C2N=CN=C3N)[C@H](O)[C@@H]1OP(=O)([O-])[O-]>>CCC/C=C\CCCCCCCC/C=C/[C@@H](O)[C@H](CO)NC(=O)CCCCCCCCCCCCCCC.CC(C)(COP(=O)([O-])OP(=O)([O-])OC[C@H]1O[C@@H](N2C=NC3=C2N=CN=C3N)[C@H](O)[C@@H]1OP(=O)([O-])[O-])[C@@H](O)C(=O)NCCC(=O)NCCS.[H+]
Status: approved, chemically balanced.
Specific form of: a sphingoid base + hexadecanoyl-CoA = an N-hexadecanoyl-sphingoid base + CoA + H(+) (RHEA:61472); sphinga-4E,14Z-dienine + a fatty acyl-CoA = an N-acyl-sphinga-4E,14Z-dienine + CoA + H(+) (RHEA:63944)

Enzymes curated in Swiss-Prot (4 proteins, 2 organisms):
- Homo sapiens (Human): CERS6, Ceramide synthase 6 (Q6ZMG9; physiological direction left-to-right; experimental; PMID:31916624); CERS5, Ceramide synthase 5 (Q8N5B7; physiological direction left-to-right; experimental; PMID:31916624)
- Mus musculus (Mouse): Cers6, Ceramide synthase 6 (Q8C172; physiological direction left-to-right; by similarity); Cers5, Ceramide synthase 5 (Q9D6K9; physiological direction left-to-right; by similarity)

Literature: PMID:31916624
